Reaction: ATP + Butanoate <-> ADP + Butanoyl phosphate (SABIO-RK)

Clostridium butyricum: butyrate kinase (EC 2.7.2.7). Source: Enzymatic Phosphorylation of Butyrate (PMID 13923331).
  ATP + Butanoate => Butanoyl phosphate + ADP; rate law Michaelis-Menten; pH 7.2, 30 °C; concentration(ATP) 0.01 M, Km(Butanoate) 0.02 M, concentration(Butanoate) 0 to 0.4 M, concentration(unknown compound) 0.0235 mg/ml
  Butanoate + ATP => Butanoyl phosphate + ADP; rate law Michaelis-Menten; pH 7.2, 30 °C; Km(ATP) 0.0014 M, concentration(unknown compound) 0.0235 mg/ml, concentration(Butanoate) 0.4 M, concentration(ATP) 0 to 0.01 M
  ATP + Butanoate => ADP + Butanoyl phosphate; cofactor Mn2+; rate law Michaelis-Menten; pH 7.2, 30 °C; concentration(Butanoate) 0.4 M, concentration(ATP) 0.01 M, concentration(unknown compound) 0.0235 mg/ml, concentration(Mn2+) 0.004 M, Km(Mn2+) 0.027 M
Methanosarcina thermophila: acetate kinase (EC 2.7.2.1), ackA (P38502). Source: Characterization of the acetate binding pocket in the Methanosarcina thermophila acetate kinase (PMID 15774882).
  ATP + Butanoate => Butanoyl phosphate + ADP; cofactor Mg2+; rate law Michaelis-Menten; recombinant; concentration(Mg2+) 0.005 M, Km(Butanoate) 0.039 ± 0.013 M, concentration(unknown compound) 0.0005 to 0.05 mg/ml, kcat/Km(Butanoate) 5 ± 2 M^-1 s^-1, concentration(ATP) 0.002 M, kcat 0.18 ± 0.016 s^-1
  Butanoate + ATP => Butanoyl phosphate + ADP; cofactor Mg2+; Km(Butanoate) 0.0334 ± 0.0035 M, kcat/Km(Butanoate) 1260 ± 300 M^-1 s^-1, kcat 42.4 ± 9 s^-1, concentration(Mg2+) 0.005 M, concentration(Enzyme) 0.0005 to 0.05 mg/ml, concentration(ATP) 0.002 M
  Butanoate + ATP => Butanoyl phosphate + ADP; cofactor Mg2+; kcat 294 ± 21 s^-1, concentration(Enzyme) 0.0005 to 0.05 mg/ml, kcat/Km(Butanoate) 4600 ± 300 M^-1 s^-1, Km(Butanoate) 0.063 ± 0.006 M, concentration(ATP) 0.002 M, concentration(Mg2+) 0.005 M